# beta-Alanyl-N(pi)-methyl-L-histidine
KEGG compound C01262
Also called: Anserine

Properties
Formula: C10H16N4O3
Exact mass: 240.1222
Mol weight: 240.26

Reactions
S-Adenosyl-L-methionine + Carnosine <=> S-Adenosyl-L-homocysteine + beta-Alanyl-N(pi)-methyl-L-histidine (R02144, EC 2.1.1.22)
ATP + N(pi)-Methyl-L-histidine + beta-Alanine <=> ADP + Orthophosphate + beta-Alanyl-N(pi)-methyl-L-histidine (R03286, EC 6.3.2.11)
beta-Alanyl-N(pi)-methyl-L-histidine + H2O <=> beta-Alanine + N(pi)-Methyl-L-histidine (R03288, EC 3.4.13.20, 3.4.13.5)

Pathways
Histidine metabolism (map00340)
beta-Alanine metabolism (map00410)
Metabolic pathways (map01100)

Classification
Compounds with biological roles > Peptides > Peptides > Dipeptides

Cross-references
CAS: 584-85-0
PubChem: 4481
ChEBI: 18323
PDB-CCD: 8V3[PDBj]
J-GLOBAL: J28.566H
